NAD(+) biosynthesis in Streptococcus pyogenes serotype M2 (strain MGAS10270)

Class: Cofactor biosynthesis

Sub-pathway: NAD(+) from deamido-NAD(+) (ammonia route)
Step 1 of 1: NH(3)-dependent NAD(+) synthetase, gene nadE (MGAS10270_Spy1474), UniProt Q1JFM0, EC 6.3.1.5
  deamido-NAD(+) + NH4(+) + ATP = AMP + diphosphate + NAD(+) + H(+) [RHEA:21188]
  Evidence for the pathway: by sequence model
